MNXR166267: rhodopsin kinase

Reaction: L-seryl-[rhodopsin] (MNXM1090921) + ATP (MNXM3) = O-phospho-L-seryl-[rhodopsin] (MNXM1090922) + ADP (MNXM40333)
Not balanced or not checked.
EC numbers: 2.7.11.14 (rhodopsin kinase)

The same reaction in each source database:
- Rhea 23356: L-seryl-[rhodopsin] + ATP = O-phospho-L-seryl-[rhodopsin] + ADP + H(+)
